Candidate Homo sapiens genes, from OCR of the figure and alias matching: JTB, IL33, IL25, IL4, IL13

Caption: Cysteine protease activity and endotoxin within allergens can activate lung epithelial cells through protease-activated receptors (PARs) and pattern-recognition receptors (PRRs), such as Toll-like receptors. Recent experimental data indicate that a population of ‘innate helper’ cells can secrete interleukin-4 (IL-4) and IL-13 in response to epithelial cell-derived cytokines, such as IL-33 and IL-25, and promote T helper 2 (TH2)-type immune responses. Thymic stromal lymphopoietin (TSLP) can promote TH2-type responses in the lung, but a direct association with this cytokine and innate helper cells in the lung has not yet been found. Although these innate helper cells have been identified in a number of different tissues, including in the resting lungs, evidence for their involvement in allergic airway inflammation remains indirect. Therefore the model described here is theoretical and remains to be tested in vivo.
Paper: Functions of T cells in asthma: more than just TH2 cells. Clare M. Lloyd, et al. Nat Rev Immunol. ;10(12):10.1038/nri2870. PMC3807783, F2
Pathway figure: Functions of T cells in asthma: more than just TH2 cells
